Ortholog: 114 kDa U5 small nuclear ribonucleoprotein component
KEGG ortholog K12853
Symbol: SNU114

Pathways
- Spliceosome (map03040)

Functional classification
- KEGG Orthology (KO) > Brite Hierarchies > Protein families: genetic information processing > Spliceosome
- Spliceosome > Complex B > U4/U6.U5 tri-snRNP components > U5 snRNP specific factors
- Spliceosome > Complex C > U4/U6.U5 tri-snRNP components > U5 SnRNP specific factors

Genes in model organisms
- Saccharomyces cerevisiae (budding yeast): SNU114

Cross-references
- COG: COG0480

References
- Frazer LN et al. Analysis of synthetic lethality reveals genetic interactions between the GTPase Snu114p and snRNAs in the catalytic core of the Saccharomyces cerevisiae spliceosome. Genetics 183:497-515-1SI-4SI (2009) doi:10.1534/genetics.109.107243
